F2RL1 (F2R like trypsin receptor 1)
Homo sapiens, PhosphoSitePlus regulatory sites

Protein type: GPCR, family 1; Membrane protein, integral; Membrane protein, multi-pass; Receptor, GPCR
UniProt: P55085

Modified sites with a known effect (9):
- S383 phosphorylation: SKKHSRKsSSYSSSS | function: receptor desensitization, induced; molecular association, regulation; phosphorylation | process: signaling pathway regulation | protein binding: ARRB1 (induced); ARRB2 (induced) | note: inhibits ERK phosphorylation and signaling;  regulates calcium signaling | PMID 33073187
- S384 phosphorylation: KKHSRKSsSYSSSST | function: receptor desensitization, induced; molecular association, regulation; phosphorylation | process: signaling pathway regulation | protein binding: ARRB1 (induced); ARRB2 (induced) | note: inhibits ERK phosphorylation and signaling;  regulates calcium signaling | PMID 33073187
- S385 phosphorylation: KHSRKSSsYSSSSTT | function: receptor desensitization, induced; molecular association, regulation; phosphorylation | process: signaling pathway regulation | protein binding: ARRB1 (induced); ARRB2 (induced) | note: inhibits ERK phosphorylation and signaling;  regulates calcium signaling | PMID 33073187
- S387 phosphorylation: SRKSSSYsSSSTTVK | function: receptor desensitization, induced; molecular association, regulation; phosphorylation | process: signaling pathway regulation | protein binding: ARRB1 (induced); ARRB2 (induced) | note: inhibits ERK phosphorylation and signaling;  regulates calcium signaling | PMID 33073187
- S388 phosphorylation: RKSSSYSsSSTTVKT | function: receptor desensitization, induced; molecular association, regulation; phosphorylation | process: signaling pathway regulation | protein binding: ARRB1 (induced); ARRB2 (induced) | note: inhibits ERK phosphorylation and signaling;  regulates calcium signaling | PMID 33073187
- S389 phosphorylation: KSSSYSSsSTTVKTS | function: receptor desensitization, induced; molecular association, regulation; phosphorylation | process: signaling pathway regulation | protein binding: ARRB1 (induced); ARRB2 (induced) | note: inhibits ERK phosphorylation and signaling;  regulates calcium signaling | PMID 33073187
- S390 phosphorylation: SSSYSSSsTTVKTSY | function: receptor desensitization, induced; molecular association, regulation; phosphorylation | process: signaling pathway regulation | protein binding: ARRB1 (induced); ARRB2 (induced) | note: inhibits ERK phosphorylation and signaling;  regulates calcium signaling | PMID 33073187
- T391 phosphorylation: SSYSSSStTVKTSY_ | function: receptor desensitization, induced; molecular association, regulation; phosphorylation | process: signaling pathway regulation | protein binding: ARRB1 (induced); ARRB2 (induced) | note: inhibits ERK phosphorylation and signaling;  regulates calcium signaling | PMID 33073187
- T392 phosphorylation: SYSSSSTtVKTSY__ | function: receptor desensitization, induced; molecular association, regulation; phosphorylation | process: signaling pathway regulation | protein binding: ARRB1 (induced); ARRB2 (induced) | note: inhibits ERK phosphorylation and signaling;  regulates calcium signaling | PMID 33073187
